Signed pathway graph from BioCarta. Organism: Homo sapiens.

- Retinoids activates or gives rise to (+) Retinoids
- RXR/RAR/Retinoid is a complex of RXR/RAR/HDAC3/NCOR2/SMRT, Retinoids
- NCOR2 is released or formed from RXR/RAR/HDAC3/NCOR2/SMRT, Retinoids
- HDAC3 is released or formed from RXR/RAR/HDAC3/NCOR2/SMRT, Retinoids
- RXR/RAR/p/CIP/PCAF/TIF2/GRIP1/SRC1/Retinoids is a complex of p/CIP/PCAF/TIF2/GRIP1/SRC1, RXR/RAR/Retinoid

Genes (3): GRIP1, HDAC3, NCOR2

Pathway: nuclear receptors coordinate the activities of chromatin remodeling complexes and coactivators to facilitate initiation of transcription in carcinoma cells